Compound: H2O (part 12 of 15)
KEGG compound C00001

## Reactions
- Palmitoyl-CoA + 2 Ferrocytochrome b5 + Oxygen + 2 H+ <=> (14E)-Hexadec-14-enoyl-CoA + 2 Ferricytochrome b5 + 2 H2O (R11011, EC 1.14.19.32)
- Palmitoyl-CoA + 2 Ferrocytochrome b5 + Oxygen + 2 H+ <=> (14Z)-Hexadec-14-enoyl-CoA + 2 Ferricytochrome b5 + 2 H2O (R11012, EC 1.14.19.32)
- Hercynine + gamma-L-Glutamyl-L-cysteine + Oxygen <=> gamma-L-Glutamyl-S-(hercyn-2-yl)-L-cysteine S-oxide + H2O (R11013, EC 1.14.99.50)
- Hercynine + L-Cysteine + Oxygen <=> S-(Hercyn-2-yl)-L-cysteine S-oxide + H2O (R11014, EC 1.21.3.10)
- L-Histidine + L-Cysteine + Oxygen <=> S-(L-Histidin-5-yl)-L-cysteine S-oxide + H2O (R11015, EC 1.14.99.52)
- Iminoarginine + H2O <=> 5-Guanidino-2-oxopentanoate + Ammonia (R11017, EC 1.4.99.6)
- D-Arginine + Acceptor + H2O <=> 5-Guanidino-2-oxopentanoate + Ammonia + Reduced acceptor (R11018, EC 1.4.99.6)
- gamma-L-Glutamyl-S-(hercyn-2-yl)-L-cysteine S-oxide + H2O <=> S-(Hercyn-2-yl)-L-cysteine S-oxide + L-Glutamate (R11021, EC 3.5.1.118)
- 2-Aminomuconate semialdehyde <=> Picolinic acid + H2O (R11022)
- 5-Guanidino-2-oxopentanoate + NADH + H+ + Ammonia <=> L-Arginine + NAD+ + H2O (R11031, EC 1.4.1.25)
- 5-Guanidino-2-oxopentanoate + NADPH + H+ + Ammonia <=> L-Arginine + NADP+ + H2O (R11032, EC 1.4.1.25)
- Oleoyl-CoA + 2 Ferrocytochrome b5 + Oxygen + 2 H+ <=> Linoleoyl-CoA + 2 Ferricytochrome b5 + 2 H2O (R11043, EC 1.14.19.6)
- Palmitoleoyl-CoA + 2 Ferrocytochrome b5 + Oxygen + 2 H+ <=> (9Z,12Z)-Hexadeca-9,12-dienoyl-CoA + 2 Ferricytochrome b5 + 2 H2O (R11044, EC 1.14.19.6)
- 5-(N-Methyl-4,5-dihydro-1H-pyrrol-2-yl)pyridin-2-ol + H2O <=> 6-Hydroxypseudooxynicotine (R11049, EC 1.5.3.5, 1.5.3.6)
- Dodecanoic acid + [Reduced NADPH---hemoprotein reductase] + Oxygen <=> 7-Hydroxydodecanoate + [Oxidized NADPH---hemoprotein reductase] + H2O (R11054, EC 1.14.14.130, 1.14.13.206)
- Myrcene + [Reduced NADPH---hemoprotein reductase] + Oxygen <=> (R)-Ipsdienol + [Oxidized NADPH---hemoprotein reductase] + H2O (R11055, EC 1.14.14.31)
- 2-Hydroxybenzoyl-CoA + NADH + H+ + Oxygen <=> Gentisyl-CoA + NAD+ + H2O (R11056, EC 1.14.13.209)
- (11Z,14Z)-Icosadienoyl-CoA + Reduced acceptor + Oxygen <=> (5Z,11Z,14Z)-Icosa-5,11,14-trienoyl-CoA + Acceptor + 2 H2O (R11057, EC 1.14.19.37)
- (11Z,14Z,17Z)-Icosatrienoyl-CoA + Reduced acceptor + Oxygen <=> (5Z,11Z,14Z,17Z)-Icosa-5,11,14,17-tetraenoyl-CoA + Acceptor + 2 H2O (R11058, EC 1.14.19.37)
- 8,11,14-Eicosatrienoyl-CoA + 2 Ferrocytochrome b5 + Oxygen + 2 H+ <=> Arachidonyl-CoA + 2 Ferricytochrome b5 + 2 H2O (R11059, EC 1.14.19.44)
- (8Z,11Z,14Z,17Z)-Icosatetraenoyl-CoA + 2 Ferrocytochrome b5 + Oxygen + 2 H+ <=> (5Z,8Z,11Z,14Z,17Z)-Icosapentaenoyl-CoA + 2 Ferricytochrome b5 + 2 H2O (R11060, EC 1.14.19.44)
- 2,5-Diamino-6-(5-phospho-D-ribosylamino)pyrimidin-4(3H)-one <=> Dihydroneopterin phosphate + H2O (R11072, EC 4.2.1.160)
- L-Altarate <=> 5-Dehydro-4-deoxy-D-glucarate + H2O (R11075, EC 4.2.1.156)
- (R)-2-Hydroxyisocaproyl-CoA <=> Isocaprenoyl-CoA + H2O (R11076, EC 4.2.1.157)
- D-Galactarate <=> (2S,3R)-2,3-Dihydroxy-5-oxohexanedioate + H2O (R11077, EC 4.2.1.158)
- 5'-Deoxyadenosine + H2O <=> 5'-Deoxyinosine + Ammonia (R11094, EC 3.5.4.41)
- Protein N(omega)-phospho-L-arginine + H2O <=> Protein-L-arginine + Orthophosphate (R11095, EC 3.9.1.2)
- 24-epi-Campesterol + NADPH + H+ + Oxygen <=> Brassicasterol + NADP+ + 2 H2O (R11097, EC 1.14.19.41)
- 2-Iminobutanoate + H2O <=> 2-Oxobutanoate + Ammonia (R11098, EC 3.5.99.10, 4.3.1.19)
- 2-Iminopropanoate + H2O <=> Pyruvate + Ammonia (R11099, EC 3.5.99.10, 4.1.99.1)
- NADH + H2O <=> AMP + NMNH (R11104, EC 3.6.1.22)
- 7-Chloro-L-tryptophan + Oxygen <=> Monodechloroaminopyrrolnitrin + CO2 + 2 H2O (R11105)
- Monodechloroaminopyrrolnitrin + FADH2 + Cl- + Oxygen + H+ <=> Aminopyrrolnitrin + FAD + 2 H2O (R11106, EC 1.14.19.-)
- Aminopyrrolnitrin + 2 NADPH + 2 Oxygen + 2 H+ <=> Pyrrolnitrin + 2 NADP+ + 2 H2O (R11107, EC 1.14.13.-)
- Hexadecanoyl-[acp] + 2 Reduced ferredoxin + Oxygen + 2 H+ <=> (4Z)-Hexadec-4-enoyl-[acyl-carrier protein] + 2 Oxidized ferredoxin + 2 H2O (R11108, EC 1.14.19.11)
- Hexadecanoyl-[acp] + 2 Reduced ferredoxin + Oxygen + 2 H+ <=> (6Z)-Hexadec-6-enoyl-[acyl-carrier protein] + 2 Oxidized ferredoxin + 2 H2O (R11109, EC 1.14.19.26)
- (9Z,12Z,15Z,18Z,21Z)-Tetracosapentaenoyl-CoA + 2 Ferrocytochrome b5 + Oxygen + 2 H+ <=> (6Z,9Z,12Z,15Z,18Z,21Z)-Tetracosahexaenoyl-CoA + 2 Ferricytochrome b5 + 2 H2O (R11110, EC 1.14.19.3)
- (9Z,12Z,15Z,18Z)-Tetracosatetraenoyl-CoA + 2 Ferrocytochrome b5 + Oxygen + 2 H+ <=> (6Z,9Z,12Z,15Z,18Z)-Tetracosapentaenoyl-CoA + 2 Ferricytochrome b5 + 2 H2O (R11111, EC 1.14.19.3)
- Adenosylhopane + H2O <=> Ribosylhopane + Adenine (R11113)
- Bacteriohopanetetrol-acetylglucosamine + H2O <=> Bacteriohopanetetrol-glucosamine + Acetate (R11116)
- Chromopyrrolate + 2 Oxygen + 2 NADH + 3 H+ <=> K-252c + 2 CO2 + 3 H2O + 2 NAD+ (R11121, EC 1.13.12.-)
- Acetyl-CoA + 5 Malonyl-CoA + 3 NADPH + 3 H+ <=> 5-Methyl-1-naphthoate + 6 CoA + 5 CO2 + 4 H2O + 3 NADP+ (R11124, EC 2.3.1.236)
- Acetyl-CoA + 5 Malonyl-CoA + 2 NADPH + 2 H+ <=> 2-Hydroxy-5-methyl-1-naphthoate + 6 CoA + 5 CO2 + 3 H2O + 2 NADP+ (R11125, EC 2.3.1.237)
- Protodeoxyviolaceinic acid + Oxygen + NADPH + H+ <=> Deoxyviolaceinic acid + NADP+ + H2O (R11132, EC 1.14.13.224)
- Deoxyviolaceinic acid + Oxygen <=> Deoxyviolacein + CO2 + H2O (R11133)
- Protodeoxyviolaceinic acid + NADPH + Oxygen + H+ <=> Protoviolaceinic acid + NADP+ + H2O (R11134, EC 1.14.13.217)
- Protoviolaceinic acid + Oxygen + NADPH + H+ <=> Violaceinic acid + NADP+ + H2O (R11135, EC 1.14.13.224)
- Violaceinic acid + Oxygen <=> Violacein + CO2 + H2O (R11136)
- 3alpha,7alpha,12alpha-Trihydroxy-5beta-cholestane + 6 Reduced adrenal ferredoxin + 6 H+ + 3 Oxygen <=> 3alpha,7alpha,12alpha-Trihydroxy-5beta-cholestanoate + 6 Oxidized adrenal ferredoxin + 4 H2O (R11142, EC 1.14.15.15)
- Aurachin B + H2O <=> 3,4-Dihydroxy-2-methy-4-[(2E,6E)-farnesyl]-3,4-dihydroquinoline 1-oxide (R11148, EC 1.1.1.394)
- Aurachin B + NAD+ + H2O <=> 4-Hydroxy-2-methyl-3-oxo-4-[(2E,6E)-farnesyl]-3,4-dihydroquinoline 1-oxide + NADH + H+ (R11149, EC 1.1.1.394)
- 4-Methyl-5-nitrocatechol + NADH + Oxygen + H+ <=> 2-Hydroxy-5-methylquinone + NAD+ + Nitrite + H2O (R11150, EC 1.14.13.210)
- Rifampicin + NADH + Oxygen + H+ <=> 2-Hydroxy-2,27-secorifampicin + NAD+ + H2O (R11151, EC 1.14.13.211)
- Rifampicin + NADPH + Oxygen + H+ <=> 2-Hydroxy-2,27-secorifampicin + NADP+ + H2O (R11152, EC 1.14.13.211)
- 1,3,7-Trimethyluric acid + NADH + H+ + Oxygen <=> 1,3,7-Trimethyl-5-hydroxyisourate + NAD+ + H2O (R11153, EC 1.14.13.212)
- Protoasukamycin + NADH + H+ + Oxygen <=> 4-Hydroxyprotoasukamycin + NAD+ + H2O (R11155, EC 1.14.13.215)
- Asperlicin C + NADH + H+ + Oxygen <=> Asperlicin E + NAD+ + H2O (R11156, EC 1.14.13.216)
- Asperlicin C + NADPH + H+ + Oxygen <=> Asperlicin E + NADP+ + H2O (R11157, EC 1.14.13.216)
- Protodeoxyviolaceinic acid + NADH + H+ + Oxygen <=> Protoviolaceinic acid + NAD+ + H2O (R11158, EC 1.14.13.217)
- Dibenzothiophene + Reduced FMN + Oxygen <=> Dibenzothiophene-5-oxide + FMN + H2O (R11161, EC 1.14.14.21)
- Dibenzothiophene-5-oxide + Reduced FMN + Oxygen <=> Dibenzothiophene-5,5-dioxide + FMN + H2O (R11162, EC 1.14.14.21)
- Dibenzothiophene + 2 Reduced FMN + 2 Oxygen <=> Dibenzothiophene-5,5-dioxide + 2 FMN + 2 H2O (R11163, EC 1.14.14.21)
- Dibenzothiophene-5,5-dioxide + Reduced FMN + Oxygen + NADH <=> 2'-Hydroxybiphenyl-2-sulfinate + FMN + H2O + NAD+ + H+ (R11164, EC 1.14.14.22)
- Peptide diphthine methyl ester + H2O <=> Peptide diphthine + Methanol (R11166, EC 3.1.1.97)
- CO + Quinone + H2O <=> CO2 + Hydroquinone (R11168, EC 1.2.5.3)
- Adenosylcobalamin 5'-phosphate + H2O <=> Cobamide coenzyme + Orthophosphate (R11173, EC 3.1.3.73)
- N-Methylmyosmine + H2O <=> Pseudooxynicotine (R11176)
- Nicotine + 2 Ferricytochrome c + H2O <=> Pseudooxynicotine + 2 Ferrocytochrome c + 2 H+ (R11177)
- Pseudooxynicotine + H2O <=> 3-Succinoylpyridine + Methylamine (R11178)
- 3-Succinoylpyridine + H2O + Acceptor <=> 6-Hydroxy-3-succinoylpyridine + Reduced acceptor (R11179, EC 1.5.99.-)
- Pseudouridine 5'-phosphate + H2O <=> Pseudouridine + Orthophosphate (R11180, EC 3.1.3.96)
- Isatin + H2O <=> Isatinate (R11181, EC 3.5.2.20)
- Dihydromonacolin L-[acyl-carrier protein] + H2O <=> Acyl-carrier protein + Dihydromonacolin L acid (R11187, EC 3.1.2.31)
- Nucleoside 3',5'-bisphosphate + H2O <=> Nucleoside 5'-phosphate + Orthophosphate (R11188, EC 3.1.3.97)
- 2,4-Dinitroanisole + H2O <=> Methanol + 2,4-Dinitrophenol (R11189, EC 3.3.2.14)
- L-Alanyl-gamma-D-glutamyl-L-lysine + H2O <=> L-Alanyl-D-glutamate + L-Lysine (R11190, EC 3.4.14.13)
- 2,4-Dimethylphenol + 4 Oxidized azurin + H2O <=> 4-Hydroxy-3-methylbenzaldehyde + 4 Reduced azurin + 4 H+ (R11194, EC 1.17.9.1)
- 4-Hydroxy-3-methylbenzaldehyde + NADP+ + H2O <=> 4-Hydroxy-3-methylbenzoate + NADPH + H+ (R11195, EC 1.2.1.96)
- 4-Hydroxyisophthalate + Oxygen + NADH + H+ <=> 3,4-Dihydroxybenzoate + H2O + NAD+ + CO2 (R11197, EC 1.14.13.-)
- 4-Hydroxyisophthalate + Oxygen + NADPH + H+ <=> 3,4-Dihydroxybenzoate + H2O + NADP+ + CO2 (R11198, EC 1.14.13.-)
- [Wnt]-O-(9Z)-hexadec-9-enoyl-L-serine + H2O <=> [Wnt]-L-serine + (9Z)-Hexadecenoic acid (R11202, EC 3.1.1.98)
- Pupylated protein + H2O <=> Prokaryotic ubiquitin-like protein + Protein lysine (R11208, EC 3.5.1.119)
- [Prokaryotic ubiquitin-like protein]-L-glutamine + H2O <=> Prokaryotic ubiquitin-like protein + Ammonia (R11209, EC 3.5.1.119)
- Dihydroanhydropodorhizol + 2-Oxoglutarate + Oxygen <=> Deoxypodophyllotoxin + Succinate + CO2 + H2O (R11210, EC 1.14.20.8)
- Bursehernin + [Reduced NADPH---hemoprotein reductase] + Oxygen <=> (-)-5'-Demethylyatein + [Oxidized NADPH---hemoprotein reductase] + H2O (R11211, EC 1.14.14.131, 1.14.13.213)
- 4'-Demethyldeoxypodophyllotoxin + [Reduced NADPH---hemoprotein reductase] + Oxygen <=> 4'-Demethylepipodophyllotoxin + [Oxidized NADPH---hemoprotein reductase] + H2O (R11212, EC 1.14.14.132)
- 6-Deoxy-6-sulfo-D-gluconate <=> 2-Dehydro-3,6-dideoxy-6-sulfo-D-gluconate + H2O (R11214, EC 4.2.1.162)
- Matairesinol + [Reduced NADPH---hemoprotein reductase] + Oxygen <=> Pluviatolide + [Oxidized NADPH---hemoprotein reductase] + 2 H2O (R11222, EC 1.14.19.72)
- Pheophorbide a + 2 Reduced ferredoxin + 2 H+ + Oxygen <=> Epoxypheophorbide a + 2 Oxidized ferredoxin + H2O (R11227, EC 1.14.15.17)
- Epoxypheophorbide a + H2O <=> Red chlorophyll catabolite (R11228, EC 1.14.15.17)
- (S)-2,3,4,5-Tetrahydropyridine-2-carboxylate + NAD+ + 2 H2O <=> L-2-Aminoadipate + NADH + H+ (R11231, EC 1.2.1.31)
- (S)-2,3,4,5-Tetrahydropyridine-2-carboxylate + NADP+ + 2 H2O <=> L-2-Aminoadipate + NADPH + H+ (R11232, EC 1.2.1.31)
- 5-epi-Valiolone <=> Valienone + H2O (R11233, EC 4.2.1.-)
- Validoxylamine A 7'-phosphate + H2O <=> Validoxylamine A + Orthophosphate (R11240, EC 3.1.3.101)
- 6-Deoxy-6-sulfo-D-glucono-1,5-lactone + H2O <=> 6-Deoxy-6-sulfo-D-gluconate (R11242, EC 3.1.1.99)
- Salbostatin 6'-phosphate + H2O <=> Salbostatin + Orthophosphate (R11251, EC 3.1.3.-)
- 1-alpha-D-[(1->4)-alpha-D-Glucosyl](n-1)-alpha-D-glucopyranoside + H2O <=> alpha,alpha-Trehalose + Maltodextrin (R11256, EC 3.2.1.141)
- Maleylpyruvate + H2O <=> Maleic acid + Pyruvate (R11257, EC 3.7.1.23)
- Protein N(pi)-phospho-L-histidine + H2O <=> Protein histidine + Orthophosphate (R11258, EC 3.9.1.3)
- Protein N(tau)-phospho-L-histidine + H2O <=> Protein histidine + Orthophosphate (R11259, EC 3.9.1.3)
- Starch + n H2O <=> (n+1) Maltodextrin (R11261, EC 3.2.1.68)
- Maltodextrin + H2O <=> Maltose (R11262, EC 3.2.1.1, 3.2.1.133)
- 2-Methylcitrate <=> 2-Methyl-trans-aconitate + H2O (R11263, EC 4.2.1.117)
- Paromamine + S-Adenosyl-L-methionine + Reduced acceptor <=> 4'-Oxolividamine + L-Methionine + 5'-Deoxyadenosine + Acceptor + H2O (R11274)
- Neamine + S-Adenosyl-L-methionine + Reduced acceptor <=> 4'-Oxonebramine + L-Methionine + 5'-Deoxyadenosine + Acceptor + H2O (R11275)
- Kanamycin B + Carbamoyl phosphate + ATP + H2O <=> Nebramycin factor 4 + AMP + Diphosphate + Orthophosphate (R11279, EC 6.1.2.2)
- 5''-Phosphoribosylparomamine + H2O <=> 5-Ribosylparomamine + Orthophosphate (R11281, EC 3.1.3.-)
- 2'''-N-Acetyl-6'''-deamino-6'''-hydroxyparomomycin II + H2O <=> 6'''-Deamino-6'''-hydroxyparomomycin II + Acetate (R11283, EC 3.5.1.-)
- Cellulose + H2O <=> Cellulose + Cellodextrin (R11307, EC 3.2.1.4)
- N-Formyl-4-amino-5-aminomethyl-2-methylpyrimidine + H2O <=> 4-Amino-5-aminomethyl-2-methylpyrimidine + Formate (R11313, EC 3.5.1.-)
- G13056 + H2O <=> N-Acetyl-D-glucosamine + G10665 (R11316, EC 3.2.1.52)
- G05477 + H2O <=> G10920 + N-Acetyl-D-glucosamine (R11317, EC 3.2.1.52)
- dTTP + H2O <=> dTMP + Diphosphate (R11323, EC 3.6.1.9, 3.6.1.-)
- Secalciferol + 2 Reduced adrenal ferredoxin + 2 H+ + Oxygen <=> Calcitetrol + Oxidized adrenal ferredoxin + H2O (R11324, EC 1.14.15.18)
- 2 Ubiquinol + Oxygen + 4 H+ <=> 2 Ubiquinone + 2 H2O + 4 H+ (R11325, EC 7.1.1.7)
- Sedoheptulose 7-phosphate <=> Demethyl-4-deoxygadusol + Orthophosphate + H2O (R11326, EC 4.2.3.154)
- 2 Ubiquinol + Oxygen + 8 H+ <=> 2 Ubiquinone + 2 H2O + 8 H+ (R11335, EC 7.1.1.3)
- 5-Methylphenazine-1-carboxylate + NADH + Oxygen <=> Pyocyanine + NAD+ + CO2 + H2O (R11346, EC 1.14.13.218)
- Resorcinol + NADH + H+ + Oxygen <=> Benzene-1,2,4-triol + NAD+ + H2O (R11347, EC 1.14.13.220)
- Resorcinol + FADH2 + Oxygen <=> Benzene-1,2,4-triol + FAD + H2O (R11348, EC 1.14.14.27)
- Testosterone + Reduced ferredoxin + Oxygen + H+ <=> 1alpha-Hydroxytestosterone + H2O + Oxidized ferredoxin (R11349, EC 1.14.15.19)
- 2-Hydroxy-2-methylpropanal + NAD+ + H2O <=> 2-Hydroxy-2-methylpropanoate + NADH + H+ (R11350, EC 1.2.1.98)
- Glyoxal + H2O + Oxygen <=> Glyoxylate + Hydrogen peroxide (R11351, EC 1.2.3.15)
- Methylglyoxal + H2O + Oxygen <=> Pyruvate + Hydrogen peroxide (R11352, EC 1.2.3.15)
- RCH2NHR' + H2O + Oxygen <=> Aldehyde + R'NH2 + Hydrogen peroxide (R11354, EC 1.4.3.4)
- (25S)-26-Hydroxycholest-4-en-3-one + 2 Reduced ferredoxin + 2 H+ + Oxygen <=> (25S)-26-Oxocholest-4-en-3-one + 2 Oxidized ferredoxin + 2 H2O (R11355, EC 1.14.15.29)
- (25S)-26-Oxocholest-4-en-3-one + 2 Reduced ferredoxin + 2 H+ + Oxygen <=> Delta4-Dafachronic acid + 2 Oxidized ferredoxin + H2O (R11356, EC 1.14.15.29)
- Cholest-4-en-3-one + 6 Reduced ferredoxin + 6 H+ + 3 Oxygen <=> Delta4-Dafachronic acid + 6 Oxidized ferredoxin + 4 H2O (R11357, EC 1.14.15.29)
- Cholest-4-en-3-one + 2 Reduced [2Fe-2S] ferredoxin + Oxygen <=> (25R)-26-Hydroxycholest-4-en-3-one + 2 Oxidized [2Fe-2S] ferredoxin + H2O (R11358, EC 1.14.15.28)
- (25R)-26-Hydroxycholest-4-en-3-one + 2 Reduced [2Fe-2S] ferredoxin + Oxygen <=> (25R)-26-Oxocholest-4-en-3-one + 2 Oxidized [2Fe-2S] ferredoxin + 2 H2O (R11359, EC 1.14.15.28)
- (25R)-26-Oxocholest-4-en-3-one + 2 Reduced [2Fe-2S] ferredoxin + Oxygen <=> (25R)-3-Oxocholest-4-en-26-oate + 2 Oxidized [2Fe-2S] ferredoxin + H2O (R11360, EC 1.14.15.28)
- Cholest-4-en-3-one + 6 Reduced [2Fe-2S] ferredoxin + 3 Oxygen <=> (25R)-3-Oxocholest-4-en-26-oate + 6 Oxidized [2Fe-2S] ferredoxin + 4 H2O (R11361, EC 1.14.15.28)
- (S)-beta-Tyrosyl-[pcp] + FADH2 + Cl- + Oxygen + H+ <=> (S)-3-Chloro-beta-tyrosyl-[pcp] + FAD + 2 H2O (R11368, EC 1.14.19.-)
- (8S)-3',8-Cyclo-7,8-dihydroguanosine 5'-triphosphate + H2O <=> Precursor Z + Diphosphate (R11372, EC 4.6.1.17)
- Protoviolaceinic acid + Oxygen + NADH + H+ <=> Violaceinic acid + NAD+ + H2O (R11373, EC 1.14.13.224)
- Protodeoxyviolaceinic acid + Oxygen + NADH + H+ <=> Deoxyviolaceinic acid + NAD+ + H2O (R11374, EC 1.14.13.224)
- Aurachin C + NADH + H+ + Oxygen <=> 4-Hydroxy-2-methyl-3-oxo-4-[(2E,6E)-farnesyl]-3,4-dihydroquinoline 1-oxide + NAD+ + H2O (R11382, EC 1.14.13.222)
- Aurachin C + NADPH + H+ + Oxygen <=> 4-Hydroxy-2-methyl-3-oxo-4-[(2E,6E)-farnesyl]-3,4-dihydroquinoline 1-oxide + NADP+ + H2O (R11383, EC 1.14.13.222)
- Aurachin C + NADH + H+ + Oxygen <=> Aurachin C epoxide + NAD+ + H2O (R11384, EC 1.14.13.222)
- Aurachin C + NADPH + H+ + Oxygen <=> Aurachin C epoxide + NADP+ + H2O (R11385, EC 1.14.13.222)
- 3,6,8-Trihydroxy-2-naphthoate + Reduced acceptor + Oxygen <=> 3,6,7,8-Tetrahydroxy-2-naphthoate + Acceptor + H2O (R11387, EC 1.14.-.-)
- (R)-2-Aza-beta-tyrosyl-[pcp] + FADH2 + Cl- + Oxygen + H+ <=> (R)-2-Aza-3-chloro-beta-tyrosyl-[pcp] + FAD + 2 H2O (R11393, EC 1.14.19.-)
- Squalene + FAD + H2O <=> Hydroxysqualene + FADH2 (R11401, EC 1.17.8.1)
- 2-Methylpropanamine + FADH2 + Oxygen <=> N-(2-Methylpropanyl)hydroxylamine + FAD + H2O (R11403, EC 1.14.14.30)
- 2-Methylpropanamine + Reduced FMN + Oxygen <=> N-(2-Methylpropanyl)hydroxylamine + FMN + H2O (R11404, EC 1.14.14.30)
- (S)-Scoulerine + [Reduced NADPH---hemoprotein reductase] + Oxygen <=> (S)-Nandinine + [Oxidized NADPH---hemoprotein reductase] + 2 H2O (R11405, EC 1.14.19.73)
- Presqualene diphosphate + H2O <=> Hydroxysqualene + Diphosphate (R11410, EC 4.2.3.156)
- Acetyl-CoA + 3 Malonyl-CoA + Acyl-carrier protein <=> Orsellinate-[acp] + 4 CoA + 3 CO2 + H2O (R11412, EC 2.3.1.-)
- 3-Hydroxy-4-methylanthranilyl-[aryl-carrier protein] + NADH + H+ + Oxygen <=> 3,5-Dihydroxy-4-methylanthranilyl-[aryl-carrier protein] + NAD+ + H2O (R11424, EC 1.14.13.223)
- [F-actin]-L-methionine + NADPH + Oxygen + H+ <=> [F-actin]-L-methionine-(R)-S-oxide + NADP+ + H2O (R11425, EC 1.14.13.225)
- 8 Malonyl-CoA + 7 NADPH + 7 H+ + Acyl-carrier protein <=> 3-Hydroxyhexadeca-4,6,8,10,12,14-hexaenoyl-[acp] + 8 CoA + 8 CO2 + 6 H2O + 7 NADP+ (R11435)
- Phosphoenolpyruvate + D-Mannose 6-phosphate + H2O <=> 3-Deoxy-D-glycero-D-galacto-non-2-ulopyranosonate 9-phosphate + Orthophosphate (R11439, EC 2.5.1.132)
- 3-Deoxy-D-glycero-D-galacto-non-2-ulopyranosonate 9-phosphate + H2O <=> 3-Deoxy-D-glycero-D-galacto-non-2-ulopyranosonate + Orthophosphate (R11440, EC 3.1.3.103)
- 2 Malonyl-CoA + Acyl-carrier protein + 2 NADPH + 2 H+ + S-Adenosyl-L-methionine <=> (S)-2-Methylbutanoyl-[acp] + 2 CoA + 2 CO2 + 2 NADP+ + S-Adenosyl-L-homocysteine + H2O (R11445, EC 2.3.1.244)
- (-)-Jasmonic acid + NADPH + H+ + Oxygen <=> trans-12-Hydroxyjasmonic acid + NADP+ + H2O (R11446, EC 1.14.13.228)
- tert-Butyl alcohol + NADPH + H+ + Oxygen <=> 2-Methylpropane-1,2-diol + NADP+ + H2O (R11447, EC 1.14.13.229)
- Butane + NADH + H+ + Oxygen <=> 1-Butanol + NAD+ + H2O (R11448, EC 1.14.13.230)
- Tetracycline + NADPH + H+ + Oxygen <=> 11a-Hydroxytetracycline + NADP+ + H2O (R11449, EC 1.14.13.231)
- Eicosanoyl-CoA + 4 Methylmalonyl-CoA + 8 NADPH + 8 H+ + Acyl-carrier protein <=> C32-Mycocerosyl-[acp] + 5 CoA + 4 CO2 + 8 NADP+ + 4 H2O (R11450, EC 2.3.1.111)
- Stearoyl-CoA + 3 Methylmalonyl-CoA + 6 NADPH + 6 H+ + Acyl-carrier protein <=> C27-Mycolipanoyl-[acp] + 4 CoA + 3 CO2 + 6 NADP+ + 3 H2O (R11451, EC 2.3.1.252)
- EDTA + Reduced FMN + Oxygen <=> Ethylenediaminetriacetic acid + Glyoxylate + FMN + H2O (R11454, EC 1.14.14.33)
- Ethylenediaminetriacetic acid + Reduced FMN + Oxygen <=> Ethylenediamine-N,N'-diacetic acid + Glyoxylate + FMN + H2O (R11455, EC 1.14.14.33)
- EDTA + 2 Reduced FMN + 2 Oxygen <=> Ethylenediamine-N,N'-diacetic acid + 2 Glyoxylate + 2 FMN + 2 H2O (R11456, EC 1.14.14.33)
- Dimethyl sulfone + Reduced FMN + Oxygen <=> Methanesulfinic acid + Formaldehyde + FMN + H2O (R11457, EC 1.14.14.35)
- Vitamin D3 + Oxygen + 2 Reduced ferredoxin + 2 H+ <=> Calcidiol + 2 Oxidized ferredoxin + H2O (R11458, EC 1.14.15.22)
- Calcidiol + Oxygen + 2 Reduced ferredoxin + 2 H+ <=> Calcitriol + 2 Oxidized ferredoxin + H2O (R11459, EC 1.14.15.22)
- 2-Amino-2-deoxyisochorismate + H2O <=> (5S,6S)-6-Amino-5-hydroxycyclohexa-1,3-diene-1-carboxylate + Pyruvate (R11463, EC 3.3.2.15)
- dTDP-4-amino-4,6-dideoxy-D-glucose + Reduced ferredoxin + Oxygen <=> dTDP-4-hydroxyamino-4,6-dideoxy-alpha-D-glucose + Oxidized ferredoxin + H2O (R11468, EC 1.14.15.-)
- dTDP-glucose + 2 NAD+ + H2O <=> dTDP-D-glucuronate + 2 NADH + 2 H+ (R11471, EC 1.1.1.-)
- dTDP-4-oxo-alpha-D-xylose <=> dTDP-4-oxo-2-deoxy-alpha-D-pentos-2-ene + H2O (R11473, EC 4.2.1.-)
- tert-Amyl alcohol + NADPH + H+ + Oxygen <=> Isoprenyl alcohol + NADP+ + 2 H2O (R11477, EC 1.14.19.48)
- Tetracycline + FADH2 + Cl- + Oxygen + H+ <=> Chlortetracycline + FAD + 2 H2O (R11478, EC 1.14.19.49)
- 4'-O-Methylnorbelladine + [Reduced NADPH---hemoprotein reductase] + Oxygen <=> (4aS,10bR)-Noroxomaritidine + [Oxidized NADPH---hemoprotein reductase] + 2 H2O (R11482, EC 1.14.19.50)
- 4'-O-Methylnorbelladine + [Reduced NADPH---hemoprotein reductase] + Oxygen <=> (4aR,10bS)-Noroxomaritidine + [Oxidized NADPH---hemoprotein reductase] + 2 H2O (R11483, EC 1.14.19.50)
- S-Adenosyl-L-methionine + Bacteriochlorophyllide c + H2O <=> 7-(Hydroxymethyl)bacteriochlorophyllide c + 5'-Deoxyadenosine + L-Methionine (R11484, EC 1.17.98.2)
- Sulfite + Quinone + H2O <=> Sulfate + Hydroquinone (R11487, EC 1.8.5.6)
- 2 (1R,6S)-6-Amino-5-oxocyclohex-2-ene-1-carboxylate <=> (1R,6R)-1,4,5,5a,6,9-Hexahydrophenazine-1,6-dicarboxylate + 2 H2O (R11493)
- Magnesium protoporphyrin monomethyl ester + 3 S-Adenosyl-L-methionine + H2O <=> Divinylprotochlorophyllide + 3 5'-Deoxyadenosine + 3 H2O (R11494, EC 1.21.98.3)
- Juglone + H2O <=> Naphthalene-1,2,4,8-tetrol (R11495, EC 1.17.3.4)
- 2 Naphthalene-1,2,4,8-tetrol + Oxygen <=> 2 3,5-Dihydroxy-1,4-naphthoquinone + 2 H2O (R11496, EC 1.17.3.4)
- 1-(3,4-Dimethoxyphenyl)-2-(2-methoxyphenoxy)propane-1,3-diol + Hydrogen peroxide <=> Veratraldehyde + o-Methoxyphenol + Glycolaldehyde + H2O (R11501, EC 1.11.1.14)
- 2 (3,4-Dimethoxyphenyl)methanol + Hydrogen peroxide <=> 2 (3,4-Dimethoxyphenyl)methanol radical + 2 H2O (R11502, EC 1.11.1.14)
- 1-(4-Hydroxy-3-methoxyphenyl)-2-(2-methoxyphenoxy)propane-1,3-diol + Hydrogen peroxide <=> 4-Hydroxy-3-methoxy-benzaldehyde + o-Methoxyphenol + Glycolaldehyde + H2O (R11503, EC 1.11.1.16)
- Bacteriochlorophyllide d <=> 3-Vinyl bacteriochlorophyllide d + H2O (R11506, EC 4.2.1.169)
- 8-Ethyl-12-methyl-3-vinylbacteriochlorophyllide d + H2O <=> 8-Ethyl-12-methylbacteriochlorophyllide d (R11510, EC 4.2.1.169)
- 8,12-Diethyl-3-vinylbacteriochlorophyllide d + H2O <=> 8,12-Diethylbacteriochlorophyllide d (R11511, EC 4.2.1.169)
- 12-Ethyl-8-propyl-3-vinylbacteriochlorophyllide d + H2O <=> 12-Ethyl-8-propylbacteriochlorophyllide d (R11512, EC 4.2.1.169)
- 12-Ethyl-8-isobutyl-3-vinylbacteriochlorophyllide d + H2O <=> 12-Ethyl-8-isobutylbacteriochlorophyllide d (R11513, EC 4.2.1.169)
- ATP + Malonyl-[acyl-carrier protein] + L-Glutamine + H2O <=> AMP + Diphosphate + Malonamoyl-[acyl-carrier protein] + L-Glutamate (R11515, EC 6.3.5.-)
- Fe-coproporphyrin III + 2 Hydrogen peroxide <=> Heme + 2 CO2 + 4 H2O (R11522, EC 1.3.98.5)
- [Sulfur-carrier protein]-Gly-Gly-L-Cys + H2O <=> L-Cysteine + Sulfur-carrier protein (R11524, EC 3.13.1.6)
- Oxytetracycline + NADPH + H+ + Oxygen <=> 11a-Hydroxyoxytetracycline + NADP+ + H2O (R11525, EC 1.14.13.231)
- Chlortetracycline + NADPH + H+ + Oxygen <=> 11a-Hydroxy-7-chlortetracycline + NADP+ + H2O (R11526, EC 1.14.13.231)
- 1-Acyl-sn-glycerol 3-phosphate + H2O <=> 1-Acylglycerol + Orthophosphate (R11527, EC 3.1.3.106, 3.1.3.2)
- Bacteriochlorophyllide g + 2 Oxidized ferredoxin + ADP + Orthophosphate <=> Divinyl chlorophyllide a + 2 Reduced ferredoxin + ATP + H2O + 2 H+ (R11531, EC 1.3.7.14)
- 2-Aminomuconate + H2O <=> 2-Hydroxymuconate + Ammonia (R11532, EC 3.5.99.11)
- Poly(ethylene terephthalate)(n) + H2O <=> Poly(ethylene terephthalate)(n-1) + 4-(2-Hydroxyethoxycarbonyl)benzoate (R11540, EC 3.1.1.101)
- 4-(2-Hydroxyethoxycarbonyl)benzoate + H2O <=> Terephthalate + Ethylene glycol (R11541, EC 3.1.1.102)
- (2-Aminobenzoyl)acetyl-CoA + H2O <=> (2-Aminobenzoyl)acetate + CoA (R11542, EC 3.1.2.32)
- Sulfoquinovosyldiacylglycerol + H2O <=> 6-Sulfo-alpha-D-quinovose + 1,2-Diacyl-sn-glycerol (R11543, EC 3.2.1.199)
- beta-1,2-Mannotriose + H2O <=> beta-1,2-Mannobiose + alpha-D-Mannose (R11544, EC 3.2.1.197)
- Geranyl diphosphate + H2O <=> Geranyl phosphate + Orthophosphate (R11551, EC 3.6.1.68)
- Geranyl phosphate + H2O <=> Geraniol + Orthophosphate (R11552)
- L-Asparaginyl-protein + H2O <=> L-Aspartyl-protein + Ammonia (R11559, EC 3.5.1.121)
- L-Glutaminyl-peptide + H2O <=> L-Glutamyl-protein + Ammonia (R11560, EC 3.5.1.122)
- N5-Phenyl-L-glutamine + H2O <=> L-Glutamate + Aniline (R11561, EC 3.5.1.123)
- Protein Nomega-(1-hydroxy-2-oxopropyl)-L-arginine + H2O <=> Protein-L-arginine + Lactate (R11562, EC 3.5.1.124)
- Protein N6-(1-hydroxy-2-oxopropyl)-L-lysine + H2O <=> Protein lysine + Lactate (R11563, EC 3.5.1.124)
- Protein S-(1-hydroxy-2-oxopropyl)-L-cysteine + H2O <=> [Protein]-L-cysteine + Lactate (R11564, EC 3.5.1.124)
- 7alpha,12alpha-Dihydroxy-3-oxochol-4-en-24-oyl-CoA <=> 12alpha-Hydroxy-3-oxochola-4,6-dien-24-oyl-CoA + H2O (R11565, EC 4.2.1.106)
- 7alpha-Hydroxy-3-oxochol-4-en-24-oyl-CoA <=> 3-Oxochola-4,6-dien-24-oyl-CoA + H2O (R11566, EC 4.2.1.106)
- 2 (1R,6S)-6-Amino-5-oxocyclohex-2-ene-1-carboxylate <=> (1R,5aS,6R)-4a-Hydroxy-1,4,4a,5,5a,6,9,10a-octahydrophenazine-1,6-dicarboxylate + H2O (R11568)
- (1R,5aS,6R)-4a-Hydroxy-1,4,4a,5,5a,6,9,10a-octahydrophenazine-1,6-dicarboxylate <=> (1R,6R)-1,4,5,5a,6,9-Hexahydrophenazine-1,6-dicarboxylate + H2O (R11569)
- Phenazine-1-carboxylate + NADH + Oxygen + H+ <=> 1-Hydroxyphenazine + NAD+ + CO2 + H2O (R11578, EC 1.14.13.218)
- Heme + 6 Reduced ferredoxin + 3 Oxygen + 6 H+ <=> Biliverdin + Fe2+ + CO + 6 Oxidized ferredoxin + 3 H2O (R11579, EC 1.14.15.20)
- Molybdoenzyme molybdenum cofactor + L-Cysteine + Reduced acceptor + H+ <=> Thio-molybdenum cofactor + L-Alanine + H2O + Acceptor (R11583, EC 2.8.1.9)
- 1-(2-Aminophenyl)decane-1,3-dione <=> 2-Heptyl-4(1H)-quinolone + H2O (R11590, EC 2.3.1.230)
- Ribonucleoside triphosphate + Formate <=> Deoxynucleoside triphosphate + CO2 + H2O (R11592, EC 1.1.98.6)
- (E)-2-Methylbutanal oxime + [Reduced NADPH---hemoprotein reductase] + Oxygen <=> (2R)-2-Hydroxy-2-methylbutanenitrile + [Oxidized NADPH---hemoprotein reductase] + 2 H2O (R11597, EC 1.14.14.41)
- (E)-2-Methylpropanal oxime + [Reduced NADPH---hemoprotein reductase] + Oxygen <=> Acetone cyanohydrin + [Oxidized NADPH---hemoprotein reductase] + 2 H2O (R11598, EC 1.14.14.41)
- L-Arginine + H2O + Oxygen <=> 5-Guanidino-2-oxopentanoate + Ammonia + Hydrogen peroxide (R11604, EC 1.4.3.25)
- 4-Hydroxybenzoyl-[acp] + 8 Malonyl-CoA + 16 NADPH + 16 H+ <=> 17-(4-Hydroxyphenyl)heptadecanoyl-[acp] + 8 CO2 + 8 CoA + 16 NADP+ + 8 H2O (R11615, EC 2.3.1.261)
- 4-Hydroxybenzoyl-[acp] + 9 Malonyl-CoA + 18 NADPH + 18 H+ <=> 19-(4-Hydroxyphenyl)nonadecanoyl-[acp] + 9 CO2 + 9 CoA + 18 NADP+ + 9 H2O (R11616, EC 2.3.1.261)
- Oxamate + H2O <=> Oxalate + Ammonia (R11617, EC 3.5.1.126)
- 3',5'-Cyclic AMP + H2O <=> 3',5'-Cyclic IMP + Ammonia (R11619, EC 3.5.4.46)
- Jasmonoyl-L-amino acid + H2O <=> (-)-Jasmonic acid + L-Amino acid (R11622, EC 3.5.1.127)
- cis-3-Hydroxy-L-proline <=> 1-Pyrroline-2-carboxylate + H2O (R11625, EC 4.2.1.171)
- Nickel-sirohydrochlorin + 2 ATP + 2 L-Glutamine + 2 H2O <=> Nickel-sirohydrochlorin a,c-diamide + 2 ADP + 2 L-Glutamate + 2 Orthophosphate (R11627, EC 6.3.5.12)
- ATP + Nickel-sirohydrochlorin a,c-diamide + 3 Reduced acceptor + H2O <=> ADP + Orthophosphate + 15,17(3)-Seco-F430-17(3)-acid + 3 Acceptor (R11628, EC 6.3.3.7)
- GTP + Formate <=> dGTP + CO2 + H2O (R11633, EC 1.1.98.6)
- ATP + Formate <=> dATP + CO2 + H2O (R11634, EC 1.1.98.6)
- UTP + Formate <=> dUTP + CO2 + H2O (R11635, EC 1.1.98.6)
- CTP + Formate <=> dCTP + CO2 + H2O (R11636, EC 1.1.98.6)
- (Z)-2-Methylbutanal oxime <=> 2-Methylbutanenitrile + H2O (R11639, EC 1.14.14.41)
- 2-Methylbutanenitrile + [Reduced NADPH---hemoprotein reductase] + Oxygen <=> (2R)-2-Hydroxy-2-methylbutanenitrile + [Oxidized NADPH---hemoprotein reductase] + H2O (R11640, EC 1.14.14.41)
- (Z)-2-Methylpropanal oxime <=> Isobutyronitrile + H2O (R11641, EC 1.14.14.41)
- Isobutyronitrile + [Reduced NADPH---hemoprotein reductase] + Oxygen <=> Acetone cyanohydrin + [Oxidized NADPH---hemoprotein reductase] + H2O (R11642, EC 1.14.14.41)
- (9Z,12Z)-Hexadeca-9,12-dienoyl-CoA + Reduced acceptor + Oxygen <=> (9Z,12Z)-Hexadeca-9,12,15-trienoyl-CoA + Acceptor + 2 H2O (R11643, EC 1.14.19.13)
- Linoleoyl-[glycerolipid] + 2 Ferrocytochrome b5 + Oxygen + 2 H+ <=> Pinolenoyl-[glycerolipid] + 2 Ferricytochrome b5 + 2 H2O (R11644, EC 1.14.19.12)
- alpha-Linolenoyl-[glycerolipid] + 2 Ferrocytochrome b5 + Oxygen + 2 H+ <=> Coniferonoyl-[glycerolipid] + 2 Ferricytochrome b5 + 2 H2O (R11645, EC 1.14.19.12)
- L-Polyhomomethionine + 2 [Reduced NADPH---hemoprotein reductase] + 2 Oxygen <=> omega-(Methylthio)-(E)-alkanal oxime + 2 [Oxidized NADPH---hemoprotein reductase] + CO2 + 3 H2O (R11646, EC 1.14.14.42)
- L-Polyhomomethionine + [Reduced NADPH---hemoprotein reductase] + Oxygen <=> L-N-Hydroxypolyhomomethionine + [Oxidized NADPH---hemoprotein reductase] + H2O (R11647, EC 1.14.14.42)
- L-N-Hydroxypolyhomomethionine + [Reduced NADPH---hemoprotein reductase] + Oxygen <=> L-N,N-Dihydroxypolyhomomethionine + [Oxidized NADPH---hemoprotein reductase] + H2O (R11648, EC 1.14.14.42)
- L-N,N-Dihydroxypolyhomomethionine <=> omega-(Methylthio)-(E)-alkanal oxime + CO2 + H2O (R11649, EC 1.14.14.42)
- omega-(Methylthio)-(E)-alkanal oxime + [Reduced NADPH---hemoprotein reductase] + Glutathione + Oxygen <=> (E)-1-(Glutathione-S-yl)-omega-(methylthio)alkylhydroximate + [Oxidized NADPH---hemoprotein reductase] + 2 H2O (R11650, EC 1.14.14.43)
- omega-(Methylthio)-(E)-alkanal oxime + [Reduced NADPH---hemoprotein reductase] + Oxygen <=> 1-aci-Nitro-omega-(methylthio)alkane + [Oxidized NADPH---hemoprotein reductase] + H2O (R11651, EC 1.14.14.43)
- 1-aci-Nitro-omega-(methylthio)alkane + Glutathione <=> (E)-1-(Glutathione-S-yl)-omega-(methylthio)alkylhydroximate + H2O (R11652, EC 1.14.14.43)
- Phenol + FADH2 + Oxygen <=> Catechol + FAD + H2O (R11653, EC 1.14.14.20)
- N-[(2S)-2-Amino-2-carboxyethyl]-L-glutamate + NAD+ + H2O <=> 2-Oxoglutarate + L-2,3-Diaminopropanoate + NADH + H+ (R11655, EC 1.5.1.51)
- (+)-Sandaracopimaradiene + [Reduced NADPH---hemoprotein reductase] + Oxygen <=> ent-Sandaracopimaradien-3beta-ol + [Oxidized NADPH---hemoprotein reductase] + H2O (R11656, EC 1.14.14.70, 1.14.13.191)
- ent-Sandaracopimaradien-3beta-ol + [Reduced NADPH---hemoprotein reductase] + Oxygen <=> Oryzalexin E + [Oxidized NADPH---hemoprotein reductase] + H2O (R11657, EC 1.14.14.122, 1.14.13.192)
- ent-Sandaracopimaradien-3beta-ol + [Reduced NADPH---hemoprotein reductase] + Oxygen <=> Oryzalexin D + [Oxidized NADPH---hemoprotein reductase] + H2O (R11658, EC 1.14.14.123, 1.14.13.193)
- Chitin(n+m) + Reduced acceptor + Oxygen <=> [(1->4)-N-Acetyl-beta-D-glucosaminyl]n-(1->4)-N-acetyl-2-deoxy-2-amino-D-glucono-1,5-lactone + Chitin(m) + Acceptor + H2O (R11660, EC 1.14.99.53)
- 4-Keto-2-undecylpyrroline + NADPH + H+ <=> 2-Undecylpyrrole + NADP+ + H2O (R11663)
- Dodecanoic acid + Malonyl-CoA + Glycine <=> 4-Keto-2-undecylpyrroline + 2 H2O + 2 CO2 + CoA (R11664)
- 4-Keto-2-undecylpyrroline + NADH + H+ <=> 2-Undecylpyrrole + NAD+ + H2O (R11666)
- Pyrrolyl-2-carboxyl-S-[acyl-carrier protein] + Malonyl-CoA + L-Serine <=> 4-Hydroxy-2,2'-bipyrrole-5-methanol + CoA + Acyl-carrier protein + 2 CO2 + H2O (R11667)
- (2S)-3-Sulfolactaldehyde + NAD+ + H2O <=> (S)-3-Sulfolactate + NADH + H+ (R11677, EC 1.2.1.97)
- (2S)-3-Sulfolactaldehyde + NADP+ + H2O <=> (S)-3-Sulfolactate + NADPH + H+ (R11678, EC 1.2.1.97)
- 1-Phosphatidyl-1D-myo-inositol 4-phosphate + H2O <=> 1-Phosphatidyl-D-myo-inositol + Orthophosphate (R11680, EC 3.1.3.-)
- 6-O-Methyldeacetylisoipecoside + H2O <=> D-Glucose + 6-O-Methyl-N-deacetylisoipecoside aglycon (R11682, EC 3.2.1.220, 3.2.1.-)
- Protoemetine + Dopamine <=> 7'-O-Demethylcephaeline + H2O (R11684)
- (S)-cis-N-Methylcanadine + [Reduced NADPH---hemoprotein reductase] + Oxygen <=> (S)-1-Hydroxy-cis-N-methylcanadine + [Oxidized NADPH---hemoprotein reductase] + H2O (R11687, EC 1.14.14.166)
- (S)-1-Hydroxy-cis-N-methylcanadine + [Reduced NADPH---hemoprotein reductase] + Oxygen <=> (13S,14R)-1,13-Dihydroxy-cis-N-methylcanadine + [Oxidized NADPH---hemoprotein reductase] + H2O (R11688, EC 1.14.14.163)
- (13S,14R)-13-O-Acetyl-1-hydroxy-cis-N-methylcanadine + [Reduced NADPH---hemoprotein reductase] + Oxygen <=> (13S,14R)-13-O-Acetyl-1,8-dihydroxy-cis-N-methylcanadine + [Oxidized NADPH---hemoprotein reductase] + H2O (R11690, EC 1.14.14.167)
- 3-O-Acetylpapaveroxine + H2O <=> Papaveroxine + Acetate (R11693, EC 3.1.1.105)
- 4'-O-Desmethyl-3-O-acetylpapaveroxine + H2O <=> 4'-O-Desmethylpapaveroxine + Acetate (R11694, EC 3.1.1.105)
- Acetyl-CoA + H2O + 3-Phosphonopyruvate <=> (R)-2-(Phosphonomethyl)malate + CoA (R11708, EC 2.3.3.19)
